Organism: Rhodopseudomonas palustris (strain ATCC BAA-98 / CGA009)

Member: Glucans biosynthesis protein G, gene opgG (RPA2876), UniProt Q6N5U4
  Location: Periplasm
  Function: Involved in the biosynthesis of osmoregulated periplasmic glucans (OPGs).
  Evidence for the pathway: by sequence model
Member: Glucans biosynthesis glucosyltransferase H, gene opgH (RPA2877), UniProt Q6N5U3, EC 2.4.1.-
  Location: Cell inner membrane; Multi-pass membrane protein
  Function: Involved in the biosynthesis of osmoregulated periplasmic glucans (OPGs).
  Evidence for the pathway: by sequence model

Pathway: osmoregulated periplasmic glucan (OPG) biosynthesis (glycan metabolism) in Rhodopseudomonas palustris (strain ATCC BAA-98 / CGA009).
